# KCNJ10
Organism: Homo sapiens
Identifier: P78508
Protein name: ATP-sensitive inward rectifier potassium channel 10

Regulation collected from pathway and interaction resources:
- IL16 (Pro-interleukin-16) acts on KCNJ10 [CellTalkDB, Cellinker, EMBRACE, Fantom5, HPRD, Ramilowski2015, SPIKE, connectomeDB2020, iTALK; PMID 10479680, 32196115, 16189514]
- AR (Androgen receptor) regulates transcription of KCNJ10 [HTRIdb; PMID 20610535]
- hsa-miR-205-5p targets the mRNA of KCNJ10 [miRTarBase; PMID 23950153]
- Binding partners, no direction known: PATJ [Cui2007, HPRD, Wang; PMID 9647694]

Intercellular roles and location: cell surface, extracellular, intracellular, ion channel, peripheral, plasma membrane, receptor, transmembrane, transporter